Organism: Homo sapiens

Regulation collected from pathway and interaction resources:
ESR1 (Estrogen receptor) regulates transcription of [this gene product] [HTRIdb; PMID 18414489]

Intercellular roles and location: intracellular, transmembrane

Target: EXD2
Identifier: Q9NVH0
Protein name: Exonuclease 3'-5' domain-containing protein 2